TAS2R8: pathway-derived functional interactions
Reactome functional interaction network. Organism: Homo sapiens.

TAS2R8 is functionally linked, without direction, to [same complex, shared input] GNAI1, GNAI2, GNAI3, GNAT3, GNB1, GNG2.
TAS2R8 is functionally linked, without direction, to [same complex] GNB3, GNG13.
TAS2R8 is inhibited by (-) [inhibition] GPSM1, GPSM3.